Type: protein
Organism: Homo sapiens

Targets:
1. [this protein] up-regulates AR by binding. PMID 19909775
2. [this protein] down-regulates TP53 by ubiquitination. PMID 19844164

Regulator: TRIM24
Identifier: O15164
Protein name: Transcription intermediary factor 1-alpha